RAB4B
Organism: Homo sapiens
Identifier: P61018
Protein name: Ras-related protein Rab-4B

Regulation collected from pathway and interaction resources:
1. CIITA (MHC class II transactivator) induces transcription of RAB4B [TRRUST; PMID 17175541]
2. Binding partners, no direction known: EXOC5 [HuRI, IntAct; PMID 25416956, 32296183]

Intercellular roles and location: intracellular, plasma membrane